MNXR200518: ubiquinol oxidase (H(+)-transporting)

Reaction: PMF [side 1] + 2 plastoquinol-9 [side 1] + O2 [side 1] = PMF [side 2] + 2 plastoquinone-9 [side 1] + 2 H2O [side 1]
Mass and charge balanced. Transport between compartments.
Compounds:
- PMF (MNXM01; mnx:PMF), H, charge 1, SMILES [H+]
- plastoquinol-9 (MNXM6387; chebi:28026), C53H82O2, charge 0, SMILES CC(C)=CCC/C(C)=C/CC/C(C)=C/CC/C(C)=C/CC/C(C)=C/CC/C(C)=C/CC/C(C)=C/CC/C(C)=C/CC/C(C)=C/CC1=C(O)C(C)=C(C)C(O)=C1
- O2 (MNXM735438; chebi:15379), O2, charge 0, SMILES O=O
- plastoquinone-9 (MNXM732531; chebi:28377), C53H80O2, charge 0, SMILES CC(C)=CCC/C(C)=C/CC/C(C)=C/CC/C(C)=C/CC/C(C)=C/CC/C(C)=C/CC/C(C)=C/CC/C(C)=C/CC/C(C)=C/CC1=CC(=O)C(C)=C(C)C1=O
- H2O (WATER; mnx:WATER), H2O, charge 0, SMILES [H]O[H]
EC numbers: 7.1.1.3 (ubiquinol oxidase (H(+)-transporting))

The same reaction in each source database:
- MetaCyc RXN-24063: H+ [inside] + 2 a plastoquinol [inside] + dioxygen [inside] => H+ [outside] + 2 a plastoquinone [inside] + 2 H2O [inside]
